Synthesis and Significance of Arachidonic Acid, a Substrate for Cyclooxygenases, Lipoxygenases, and Cytochrome P450 Pathways in the Tumorigenesis of Glioblastoma Multiforme, Including a Pan-Cancer Comparative Analysis
Synthesis and Significance of Arachidonic Acid, a Substrate for Cyclooxygenases, Lipoxygenases, and Cytochrome P450 Pathways in the Tumorigenesis of Glioblastoma Multiforme, Including a Pan-Cancer Comparative Analysis. Jan Korbecki, et al. Cancers (Basel). 2023 Feb;15(3):946. PMC9913267, F2

Importance of PLA2 in metabolism of ARA and production of lipids mediators from ARA. ARA C20:4n-6 is cleaved from PC by PLA2. This reaction also produces LPC, which can be converted in the intercellular space to LPA by ATX. LPA can be considered a lipid mediator because its biological activity is related to the activation of its specific receptors: LPAR1-LPAR6. Free ARA C20:4n-6, on the other hand, can be used for eicosanoid production in either the COX pathway or the LOX pathway. ↑—higher expression of given enzymes in GBM tumor relative to healthy tissue; ↓—lower expression of given enzymes in GBM tumor relative to healthy tissue.

Candidate Homo sapiens genes, from OCR of the figure and alias matching: CHURC1, PLA2G4A, KAT5, PLA2G6, PLA2G2A, PLA2G10, COX8A, CPOX, COX5A, COX5B, COX6C, COX7C, COX4I1, COX4I2, COX6A1, COX6A2, COX6B1, COX6B2, COX7A1, COX7A2, COX7B, COX7B2, COX8C, LOX, ENPP2, SMG1, DMBX1, LPAR1, LPAR2, LPAR3
